An enzyme

[Reaction]
  Selective cleavage of Arg!Ser bond in complement component C3 alpha-chain to form C3a and C3b, and Arg! bond in complement component C5 alpha-chain to form C5a and C5b

This enzyme is classical-complement-pathway C3/C5 convertase.
EC 3.4.21.43
Class: Hydrolases > Acting on peptide bonds (peptidases) > Serine endopeptidases
Also called: C3 convertase; C_overbar_42_; C4b,2a; C5 convertase; C_overbar_423_; C4b,2a,3b; C42; C423; complement C.hivin.4.hivin2; complement C3 convertase

[Comment]
  A complex of complement fragments C4b, C2a and C2b. C2a contains the active site, C2b the site for C4b binding. C2a and C2b are formed by cleavage of proenzyme C2 by complement subcomponent C_overbar_1s_. Cleavage of C5 requires complement fragment C3b which binds C5 and renders it susceptible to cleavage by the C4b,2a complex. Includes former EC 3.4.21.44. Complement component C2a is in peptidase family S1 (trypsin family)

[Orthologs]
  complement component 2 (C2, K01332): human C2

[History]
  EC 3.4.21.43 created 1981 (EC 3.4.21.44 created 1981, incorporated 1984)

[References]
  Kerr MA. The second component of human complement. Method Enzymol 80:54-64 (1981)
  Muller-Eberhard HJ. Molecular organization and function of the complement system. Annu Rev Biochem 57:321-47 (1988) PMID:3052276
